Pathway figure: Conversion of A‐linolenic acid to docosahexaenoic acid and gamma linolenic acid to dihomo gamma linoelnic acid, showing sites of entry of preformed omega‐3 fatty acids from foods or supplements
Paper: Recognizing the Health Benefits of Plant‐Sourced Omega‐3 Stearidonic Acid: Exploring Its Complementary Role to Preformed EPA/DHA. Ella J. Baker, et al. Lipids. 2025 Jun 27;60(6). PMC12611454, F1
Candidate Homo sapiens genes, from OCR of the figure and alias matching: CHIA, GLA, FADS1, FADS2

Caption: Pathway of conversion of α‐linolenic acid to docosahexaenoic acid and gamma linolenic acid to dihomo gamma linoelnic acid, showing sites of entry of preformed omega‐3 fatty acids from foods or supplements. Modified from Baker (Baker 2023). ALA, α‐linolenic acid; DHA, docosahexaenoic acid; DPA, docosapentaenoic acid; EPA, eicosapentaenoic acid; ETA, eicosatetraenoic acid; GLA, gamma linolenic acid; SDA, stearidonic acid; Italicized names in parentheses after enzyme names are the genes encoding the protein
